Reaction catalysed:
- (Z)-phenylacetaldehyde oxime = phenylacetonitrile + H2O
Rhea reactions: (Z)-phenylacetaldehyde oxime = phenylacetonitrile + H2O (RHEA:20069)
Cofactors recorded on its proteins: heme b (1)

Swiss-Prot proteins (1 in 1 organisms):
- Bacillus sp. (strain OxB-1): oxd (P82604)

This is EC 4.8.1.4, phenylacetaldoxime dehydratase.
Other names: (Z)-phenylacetaldehyde-oxime hydro-lyase; arylacetaldoxime dehydratase; PAOx dehydratase
Class: Lyases (EC 4.-.-.-) > Nitrogen-oxygen lyases (EC 4.8.-.-) > Hydro-lyases (EC 4.8.1.-)
Comments:
- The enzyme from Bacillus sp. OxB-1 contains protoheme IX, the iron of which must be in the form iron(II) for activity.
- (Z)-Phenylacetaldoxime binds to ferric heme (the iron(III) form) via the oxygen atom whereas it binds to the active ferrous form via the nitrogen atom.
- In this way, the oxidation state of the heme controls the coordination stucture of the substrate--heme complex, which regulates enzyme activity.
- The enzyme is active toward several (Z)-arylacetaldoximes and (E/Z)-alkylaldoximes as well as toward arylalkylaldoximes such as 3-phenylpropionaldoxime and 4-phenylbutyraldoxime.
- However, it is inactive with phenylacetaldoximes that have a substituent group at an alpha-site of an oxime group, for example, with (E/Z)-2-phenylpropionaldoxime and (E/Z)-mandelaldoxime.
- The activity of the enzyme is inhibited completely by the heavy-metal cations Cu(+), Cu(2+), Ag(+) and Hg(+) whereas Fe(2+) and Sn(2+) have an activatory effect.
- Formerly EC 4.99.1.7.
